# WDR45
Type: protein
Organism: Homo sapiens
Identifier: Q9Y484
Protein name: WD repeat domain phosphoinositide-interacting protein 4

Curated causal relations that act on it:
1. PIP3 (small molecule) up-regulates the activity of WDR45 by chemical activation.
  Evidence (PMID 28561066; Homo sapiens, U2-OS cell): All WIPI members fold into seven-bladed β-propeller proteins that bind PtdIns3P and co-localize at nascent autophagosomes.
2. AMPK (complex: PRKAB2, PRKAG1, PRKAA2, PRKAA1, PRKAG3, PRKAG2, PRKAB1) up-regulates the activity of WDR45 by phosphorylation.
  Evidence (PMID 28561066; Homo sapiens, U2-OS cell): WIPI4 is stimulated by AMPK, NUAK2 and BRSK2. This finding is supported by the results of our kinome screening, which identified AMPK and the AMKP-related kinases NUAK2 and BRSK2, all of which function downstream of LKB1 (ref. 69) and stimulate the localization of WIPI4 to nascent autophagosomes.
3. BRSK2 (Serine/threonine-protein kinase BRSK2) up-regulates the activity of WDR45 by phosphorylation.
  Evidence (PMID 28561066; Homo sapiens, U2-OS cell): WIPI4 is stimulated by AMPK, NUAK2 and BRSK2. This finding is supported by the results of our kinome screening, which identified AMPK and the AMKP-related kinases NUAK2 and BRSK2, all of which function downstream of LKB1 (ref. 69) and stimulate the localization of WIPI4 to nascent autophagosomes.
4. NUAK2 (NUAK family SNF1-like kinase 2) up-regulates the activity of WDR45 by phosphorylation.
  Evidence (PMID 28561066; Homo sapiens, U2-OS cell): WIPI4 is stimulated by AMPK, NUAK2 and BRSK2. This finding is supported by the results of our kinome screening, which identified AMPK and the AMKP-related kinases NUAK2 and BRSK2, all of which function downstream of LKB1 (ref. 69) and stimulate the localization of WIPI4 to nascent autophagosomes.